Organism: Cereibacter sphaeroides (strain ATCC 17029 / ATH 2.4.9) (Rhodobacter sphaeroides)

Member: Fructose-1,6-bisphosphatase class 1 1, gene fbp1 (Rsph17029_2944), UniProt A3PNY0, EC 3.1.3.11
  beta-D-fructose 1,6-bisphosphate + H2O = beta-D-fructose 6-phosphate + phosphate [RHEA:11064]
  Cofactors: Mg(2+)
  Location: Cytoplasm
  Evidence for the pathway: by sequence model
Member: Fructose-1,6-bisphosphatase class 1 2, gene fbp2 (Rsph17029_3999), UniProt A3PRW1, EC 3.1.3.11
  beta-D-fructose 1,6-bisphosphate + H2O = beta-D-fructose 6-phosphate + phosphate [RHEA:11064]
  Cofactors: Mg(2+)
  Location: Cytoplasm
  Evidence for the pathway: by sequence model

Pathway: Calvin cycle (carbohydrate biosynthesis) in Cereibacter sphaeroides (strain ATCC 17029 / ATH 2.4.9) (Rhodobacter sphaeroides).
